Candidate Homo sapiens genes, from OCR of the figure and alias matching: ERBB2, ERBB4, ERBB3, NRG1, SRC, PDK1, MTOR, GATA4

Caption: Mechanisms underlying HER2-directed therapy cardiotoxicity. Inhibition of ErbB receptors with HER2-directed therapies impacts numerous signaling pathways resulting in suppression of myofilament protein synthesis via the PI3K-Akt pathway (pathway A), suppression of protein hypertrophy via the MAPK pathway (pathway B), suppression of cell survival via Src/Fak pathway (pathway C), suppression of myofilament protein synthesis and upregulation of protein degradation via TGF-β1 and C/EBPβ signaling (pathway D), and alterations in cardiac energy metabolism via downregulation of AMPK (pathway E).Abbreviations: AMPK, AMP-activated protein kinase; C/EBPβ, CCAAT/enhancer binding protein; Fak, focal adhesion kinase; MAPK, mitogen-activated protein kinase; Nrg1, Neuregulin-1β; PI3K, phosphatidylinositol 3-kinase; Smad, small mother against decapentaplegic; TGFβ, transforming growth factor β.
Paper: The Potential Role of Aerobic Exercise to Modulate Cardiotoxicity of Molecularly Targeted Cancer Therapeutics. Jessica M. Scott, et al. Oncologist. 2013 Feb;18(2):221-231. PMC3579607, F1
Pathway figure: Mechanisms underlying HER2-directed therapy cardiotoxicity
